CD101 (CD101 molecule)
Signalling relations curated in SPIKE. Organism: Homo sapiens.

- Interacts with: HGS (Y2H) [PMID 16169070]; ST13 (IP) [PMID 16169070]; SH3GL3 (IP) [PMID 16169070, 16713569]; SRSF5 (IP) [PMID 16169070]; HHIP (Y2H) [PMID 16169070]; PUF60 (Y2H) [PMID 16169070]